Dinitrochlorobenzene
Bos taurus, Comparative Toxicogenomics Database, MeSH D004137

Interactions in context:
- GSTA1 protein affects the metabolism of Dinitrochlorobenzene (PMID 14508638)
- GSTM1 protein affects the metabolism of Dinitrochlorobenzene (PMID 14508638)
- GSTP1 protein affects the metabolism of Dinitrochlorobenzene (PMID 14508638)
- Dinitrochlorobenzene inhibits the reaction [15-hydroperoxy-5,8,11,13-eicosatetraenoic acid results in increased expression of HMOX1 mRNA] (PMID 16209660)
